# N-glycan biosynthesis, high-mannose type
KEGG module M00074
Type: Pathway module

Reaction steps:
(1) (Glc)2 (GlcNAc)2 (Man)9 (Asn)1 => (Glc)1 (GlcNAc)2 (Man)9 (Asn)1. H2O + G00171 <=> D-Glucose + G00010 (R05980, EC 3.2.1.207); catalysed by mannosyl-oligosaccharide alpha-1,3-glucosidase (GANAB, K05546). Genes: human GANAB; budding yeast ROT2; Arabidopsis RSW3.
(2) (Glc)1 (GlcNAc)2 (Man)9 (Asn)1 => (GlcNAc)2 (Man)9 (Asn)1. H2O + G00010 <=> D-Glucose + G00011 (R05981, EC 3.2.1.207); catalysed by mannosyl-oligosaccharide alpha-1,3-glucosidase (GANAB, K05546). Genes: human GANAB; budding yeast ROT2; Arabidopsis RSW3.
(3) (GlcNAc)2 (Man)9 (Asn)1 => (GlcNAc)2 (Man)8 (Asn)1. H2O + G00011 <=> D-Mannose + G10694 (R06722, EC 3.2.1.209); catalysed by endoplasmic reticulum Man9GlcNAc2 1,2-alpha-mannosidase (MAN1B, MNS3, K23741). Genes: human MAN1B1; budding yeast MNS1; Arabidopsis MNS3.
(4) (GlcNAc)2 (Man)8 (Asn)1 => (GlcNAc)2 (Man)5 (Asn)1. G10694 + 3 H2O <=> G00012 + 3 D-Mannose (R12479, EC 3.2.1.113); catalysed by mannosyl-oligosaccharide alpha-1,2-mannosidase (MAN1A_C, MNS1_2, K01230). Genes: human MAN1A2, MAN1B1, MAN1A1, MAN1C1; budding yeast MNL2; Arabidopsis MNS1, MNS2.
(5) (GlcNAc)2 (Man)5 (Asn)1 => (GlcNAc)2 (Man)9 (Asn)1. GDP-D-mannose + G10694 <=> GDP + G01813 (R08599, EC 2.4.1.232); catalysed by alpha 1,6-mannosyltransferase (OCH1, K05528). Genes: budding yeast OCH1.

Required orthologs, block by block:
(1) mannosyl-oligosaccharide alpha-1,3-glucosidase (GANAB, K05546)
(2) endoplasmic reticulum Man9GlcNAc2 1,2-alpha-mannosidase (MAN1B, MNS3, K23741)
(3) mannosyl-oligosaccharide alpha-1,2-mannosidase (MAN1A_C, MNS1_2, K01230)
(4) alpha 1,6-mannosyltransferase (OCH1, K05528)
(5) complex of mannan polymerase complexes MNN9 subunit (MNN9, K05529) + mannan polymerase I complex VAN1 subunit (VAN1, K05530)
(6) complex of mannan polymerase complexes MNN9 subunit (MNN9, K05529) + mannan polymerase II complex MNN10 subunit (MNN10, K05531) + mannan polymerase II complex MNN11 subunit (MNN11, K05532) + mannan polymerase II complex ANP1 subunit (ANP1, K05533) + mannan polymerase II complex HOC1 subunit (HOC1, K05534)
(7) alpha 1,2-mannosyltransferase (MNN2, K05535)

Logical definition:
K05546 K23741 K01230 K05528 K05529+K05530 K05529+K05531+K05532+K05533+K05534 K05535

Pathways:
* N-Glycan biosynthesis (map00510)
* Various types of N-glycan biosynthesis (map00513)
* Metabolic pathways (map01100)
